Organism: Bos taurus
Type: enzyme
General function: Involved in nucleic acid binding

Associated metabolites
trans-Aconitic acid; Zinc

Protein: LOC100124429 protein (gene LOC100124429, UniProt A7MB20, BMDBP01759)